Src
Rattus norvegicus, iPTMnet

Note: the organism is that of the substrates

Substrates (phosphorylation sites) (3):
- Src (SRC proto-oncogene, non-receptor tyrosine kinase): Y419 (UniProt); PMID 26026271
- Kcnb1 (potassium voltage-gated channel subfamily B member 1): Y128 (UniProt); PMID 12615930
- Ptk2 (protein tyrosine kinase 2): Y576 (RLIMS-P); PMID 22006118
